Equation: a 2-oxocarboxylate + L-ornithine = L-glutamate 5-semialdehyde + an L-alpha-amino acid
Left side:
- a 2-oxocarboxylate [2-oxo monocarboxylic acid anion]: CHEBI:35179; formula C2O3R, charge -1; SMILES [1*]C(=O)C(=O)[O-]
- L-ornithine [L-ornithinium(1+)]: CHEBI:46911; formula C5H13N2O2, charge 1; SMILES [NH3+]CCC[C@H]([NH3+])C(=O)[O-]
Right side:
- L-glutamate 5-semialdehyde [L-glutamic 5-semialdehyde zwitterion]: CHEBI:58066; formula C5H9NO3, charge 0; SMILES [NH3+][C@@H](CCC=O)C(=O)[O-]
- an L-alpha-amino acid [L-α-amino acid zwitterion]: CHEBI:59869; formula C2H4NO2R, charge 0; SMILES *[C@H]([NH3+])C(=O)[O-]
Reaction SMILES (left to right): [1*]C(=O)C(=O)[O-].[NH3+]CCC[C@H]([NH3+])C(=O)[O-]>>[H]C(=O)CC[C@H]([NH3+])C(=O)[O-].*[C@H]([NH3+])C(=O)[O-]
Status: approved, chemically balanced.
General form of 1 reaction(s):
- L-ornithine + 2-oxoglutarate = L-glutamate 5-semialdehyde + L-glutamate (RHEA:25160)

Enzymes curated in Swiss-Prot (49 proteins, 42 organisms):
- Arabidopsis thaliana (Mouse-ear cress): DELTA-OAT (Q9FNK4; experimental; PMID:9576796)
- Aspergillus nidulans (strain FGSC A4 / ATCC 38163 / CBS 112.46 / NRRL 194 / M139) (Emericella nidulans): otaA (Q92413; experimental; PMID:10079330)
- Bacillus subtilis (strain 168): rocD (P38021; experimental; PMID:7540694)
- Kluyveromyces lactis (strain ATCC 8585 / CBS 2359 / DSM 70799 / NBRC 1267 / NRRL Y-1140 / WM37) (Yeast) (Candida sphaerica): CAR2 (Q6CWC1; experimental; PMID:24912400)
- Plasmodium falciparum (isolate 3D7): OAT (Q6LFH8; experimental; PMID:11704268)
- Bacillus anthracis: rocD (Q81TV3; by sequence model)
- Bacillus anthracis (strain A0248): rocD (C3P3K3; by sequence model)
- Bacillus anthracis (strain CDC 684 / NRRL 3495): rocD (C3LBX0; by sequence model)
- Bacillus cereus (strain 03BB102): rocD (C1EL61; by sequence model)
- Bacillus cereus (strain ATCC 14579 / DSM 31 / CCUG 7414 / JCM 2152 / NBRC 15305 / NCIMB 9373 / NCTC 2599 / NRRL B-3711): rocD (Q81GP2; by sequence model)
- Bacillus cereus (strain Q1): rocD (B9ITF9; by sequence model)
- Bordetella bronchiseptica (strain ATCC BAA-588 / NCTC 13252 / RB50) (Alcaligenes bronchisepticus): rocD (Q7WP51; by sequence model)
- Bordetella parapertussis (strain 12822 / ATCC BAA-587 / NCTC 13253): rocD (Q7W1E4; by sequence model)
- Bordetella pertussis (strain Tohama I / ATCC BAA-589 / NCTC 13251): rocD (Q7VSA0; by sequence model)
- Bradyrhizobium diazoefficiens (strain JCM 10833 / BCRC 13528 / IAM 13628 / NBRC 14792 / USDA 110): rocD (Q89RB7; by sequence model)
- Brevibacillus brevis (strain 47 / JCM 6285 / NBRC 100599): rocD (C0ZBR4; by sequence model)
- Caenorhabditis elegans: oatr-1 (Q18040; by similarity)
- Dictyostelium discoideum (Social amoeba): oatA (Q54JP5)
- Drosophila ananassae (Fruit fly): Oat (P49724)
- Drosophila melanogaster (Fruit fly): Oat (Q9VW26)
- Exiguobacterium sp. (strain ATCC BAA-1283 / AT1b): rocD (C4L2E7; by sequence model)
- Geobacillus sp. (strain WCH70): rocD (C5D6R2; by sequence model)
- Halalkalibacterium halodurans (strain ATCC BAA-125 / DSM 18197 / FERM 7344 / JCM 9153 / C-125) (Bacillus halodurans): rocD (Q9K5Z2; by sequence model)
- Macrococcoides caseolyticum (strain JCSC5402) (Macrococcus caseolyticus): rocD (B9EAM9; by sequence model)
- Oceanobacillus iheyensis (strain DSM 14371 / CIP 107618 / JCM 11309 / KCTC 3954 / HTE831): rocD (Q8EP32; by sequence model)
- Oryza sativa subsp. japonica (Rice): OAT (Q10G56)
- Plasmodium chabaudi chabaudi: OAT (Q4XWV5; by similarity)
- Plasmodium falciparum (isolate CDC / Honduras): OAT (Q07805; by similarity)
- Plasmodium yoelii yoelii: OAT (Q7RT90; by similarity)
- Saccharomyces cerevisiae (strain ATCC 204508 / S288c) (Baker's yeast): CAR2 (P07991; physiological direction left-to-right; curator inference; PMID:3036506)
- Schizosaccharomyces pombe (strain 972 / ATCC 24843) (Fission yeast): car2 (Q9P7L5)
- Staphylococcus aureus (strain COL): rocD2 (Q5HHC8; by sequence model); rocD1 (Q5HJI8; by sequence model)
- Staphylococcus aureus (strain MRSA252): rocD2 (Q6GID1; by sequence model); rocD1 (Q6GKC1; by sequence model)
- Staphylococcus aureus (strain MSSA476): rocD2 (Q6GAW9; by sequence model); rocD1 (Q6GCU1; by sequence model)
- Staphylococcus aureus (strain MW2): rocD2 (P60299; by sequence model); rocD1 (Q8NYM5; by sequence model)
- Staphylococcus aureus (strain Mu50 / ATCC 700699): rocD1 (P60295; by sequence model); rocD2 (P60297; by sequence model)
- Staphylococcus aureus (strain N315): rocD1 (P60296; by sequence model); rocD2 (P60298; by sequence model)
- Staphylococcus carnosus (strain TM300): rocD (B9DIU0; by sequence model)
- Staphylococcus epidermidis (strain ATCC 12228 / FDA PCI 1200): rocD (Q8CT82; by sequence model)
- Staphylococcus epidermidis (strain ATCC 35984 / DSM 28319 / BCRC 17069 / CCUG 31568 / BM 3577 / RP62A): rocD (Q5HQK4; by sequence model)
- Staphylococcus saprophyticus subsp. saprophyticus (strain ATCC 15305 / DSM 20229 / NCIMB 8711 / NCTC 7292 / S-41): rocD2 (Q49W96; by sequence model); rocD1 (Q4A0N2; by sequence model)
- Vigna aconitifolia (Moth bean) (Phaseolus aconitifolius): (P31893)

Literature: PMID:24912400, PMID:9576796

Enzyme classification: EC 2.6.1.13, ornithine aminotransferase
Gene Ontology function: GO:0004587 L-ornithine transaminase activity
Cross-references: MetaCyc ORNITHINE--OXO-ACID-AMINOTRANSFERASE-RXN; KEGG R01343
Rhea entry RHEA:13877.
